Organism: Ralstonia pickettii (strain 12J)

Sub-pathway: lipid IV(A) from (3R)-3-hydroxytetradecanoyl-[acyl-carrier-protein] and UDP-N-acetyl-alpha-D-glucosamine
Step 1 of 6: Acyl-[acyl-carrier-protein]--UDP-N-acetylglucosamine O-acyltransferase, gene lpxA (Rpic_1290), UniProt B2UBB3, EC 2.3.1.129
  a (3R)-hydroxyacyl-[ACP] + UDP-N-acetyl-alpha-D-glucosamine = a UDP-3-O-[(3R)-3-hydroxyacyl]-N-acetyl-alpha-D-glucosamine + holo-[ACP] [RHEA:67812]
  Location: Cytoplasm
  Function: Involved in the biosynthesis of lipid A, a phosphorylated glycolipid that anchors the lipopolysaccharide to the outer membrane of the cell.
  Evidence for the pathway: by sequence model
Step 2 of 6: UDP-3-O-acyl-N-acetylglucosamine deacetylase, gene lpxC (Rpic_3082), UniProt B2UCX0, EC 3.5.1.108
  a UDP-3-O-[(3R)-3-hydroxyacyl]-N-acetyl-alpha-D-glucosamine + H2O = a UDP-3-O-[(3R)-3-hydroxyacyl]-alpha-D-glucosamine + acetate [RHEA:67816]
  Cofactors: Zn(2+)
  Function: Catalyzes the hydrolysis of UDP-3-O-myristoyl-N-acetylglucosamine to form UDP-3-O-myristoylglucosamine and acetate, the committed step in lipid A biosynthesis.
  Evidence for the pathway: by sequence model

Pathway: lipid IV(A) biosynthesis (glycolipid biosynthesis) in Ralstonia pickettii (strain 12J).
